RHEA:30963: 7,9,9'-tri-cis-neurosporene + a quinone = 7,7',9,9'-tetra-cis-lycopene + a quinol

Participants:
- 7,9,9'-tri-cis-neurosporene: CHEBI:62463; formula C40H58, charge 0; SMILES CC(C)=CCC/C(C)=C/C=C\C(C)=C/C=C/C(C)=C/C=C/C=C(C)/C=C/C=C(/C)CC/C=C(\C)CCC=C(C)C
- a quinone [1,4-benzoquinones]: CHEBI:132124; formula C6O2R4, charge 0; SMILES [1*]C1=C([2*])C(=O)C([3*])=C([4*])C1=O
- 7,7',9,9'-tetra-cis-lycopene: CHEBI:62466; formula C40H56, charge 0; SMILES CC(C)=CCC/C(C)=C/C=C\C(C)=C/C=C/C(C)=C/C=C/C=C(C)/C=C/C=C(C)\C=C/C=C(\C)CCC=C(C)C
- a quinol [hydroquinones]: CHEBI:24646; formula C6H2O2R4, charge 0; SMILES [1*]c1c([2*])c(O)c([3*])c([4*])c1O
Reaction SMILES (left to right): CC(C)=CCC/C(C)=C/C=C\C(C)=C/C=C/C(C)=C/C=C/C=C(C)/C=C/C=C(/C)CC/C=C(\C)CCC=C(C)C.[1*]C1=C([2*])C(=O)C([3*])=C([4*])C1=O>>CC(C)=CCC/C(C)=C/C=C\C(C)=C/C=C/C(C)=C/C=C/C=C(C)/C=C/C=C(C)\C=C/C=C(\C)CCC=C(C)C.[1*]C1=C(O)C([4*])=C([3*])C(O)=C1[2*]
Status: approved, chemically balanced.
Cross-references: MetaCyc RXN-11357; KEGG R09658
Comment: RHEA:30963 part of RHEA:30955

Literature: PMID:8617254, PMID:15503129
